Phospholipid metabolism in Streptococcus equi subsp. zooepidemicus (strain MGCS10565)

Class: Lipid metabolism

Member: Phosphate acyltransferase, gene plsX (Sez_0021), UniProt B4U5G7, EC 2.3.1.274
  a fatty acyl-[ACP] + phosphate = an acyl phosphate + holo-[ACP] [RHEA:42292]
  Location: Cytoplasm
  Function: Catalyzes the reversible formation of acyl-phosphate (acyl-PO(4)) from acyl-[acyl-carrier-protein] (acyl-ACP). This enzyme utilizes acyl-ACP as fatty acyl donor, but not acyl-CoA.
  Evidence for the pathway: by sequence model
Member: Glycerol-3-phosphate acyltransferase, gene plsY (Sez_1150), UniProt B4U3D2, EC 2.3.1.275
  an acyl phosphate + sn-glycerol 3-phosphate = a 1-acyl-sn-glycero-3-phosphate + phosphate [RHEA:34075]
  Location: Cell membrane; Multi-pass membrane protein
  Function: Catalyzes the transfer of an acyl group from acyl-phosphate (acyl-PO(4)) to glycerol-3-phosphate (G3P) to form lysophosphatidic acid (LPA). This enzyme utilizes acyl-phosphate as fatty acyl donor, but not acyl-CoA or acyl-ACP.
  Evidence for the pathway: by sequence model
